enzacamene
Homo sapiens, Comparative Toxicogenomics Database, MeSH C038939

Enzacamene results in increased expression of mRNA:
- ADGRG1, CCL17, CX3CL1, EPHB4, ITGB5, NRP1, SEMA6A, SRRT (PMID 30597193)
- CCL2, CNST, TBX3, TGOLN2 (PMID 23397585)
- TFF1 (PMID 16183391)

Enzacamene results in increased phosphorylation of protein:
- GSK3B, MAPK1, MAPK3, RPS6, RPS6KA1, RPS6KB1 (PMID 30597193)

Enzacamene results in decreased expression of mRNA:
- ID2, ITGB5, ZNF676 (PMID 23397585)
- PCNA, TGM2 (PMID 30597193)

Enzacamene results in increased activity of protein:
- ESR1, ESR2 (PMID 12765243)
- NR1I3 (PMID 28927721)

Enzacamene binds to protein:
- ESR2 (PMID 15147785)

Enzacamene results in decreased activity of protein:
- HSD17B6 (PMID 39532263)

Interactions in context:
- ADGRG1 mRNA inhibits the reaction [enzacamene results in decreased expression of TGM2 mRNA] (PMID 30597193)
- ADGRG1 mRNA promotes the reaction [enzacamene results in increased expression of CCL17 mRNA] (PMID 30597193)
- enzacamene binds to and results in decreased activity of AR protein (PMID 15537743, 24004914)
- enzacamene inhibits the reaction [Metribolone binds to and results in increased activity of AR protein] (PMID 24004914)
- [EPHB4 mRNA affects the susceptibility to enzacamene] which results in increased expression of ZNF3 mRNA (PMID 30597193)
- EPHB4 mRNA promotes the reaction [enzacamene results in increased expression of SRRT mRNA] (PMID 30597193)
- enzacamene binds to and results in increased activity of ESR1 protein (PMID 16079615, 24004914)
- enzacamene binds to and results in increased activity of ESR2 protein (PMID 16079615)
- enzacamene binds to and results in decreased activity of PGR protein (PMID 15537743)
- [oxybenzone co-treated with 2,4-dihydroxybenzophenone co-treated with octylmethoxycinnamate co-treated with enzacamene] results in increased expression of TFF1 mRNA (PMID 16183391)

Effects on cell and tissue processes:
- enzacamene results in increased activation of protein kinase B activity, in Trophoblasts, Cell Line, Transformed (PMID 30597193)
- enzacamene results in increased cell population proliferation, in MCF-7 Cells (PMID 24004914)
- enzacamene results in increased lipid oxidation, in Trophoblasts, Cell Line, Transformed (PMID 30597193)
- [enzacamene results in increased lipid oxidation] which results in increased abundance of Lipid Peroxides, in Trophoblasts, Cell Line, Transformed (PMID 30597193)
- enzacamene inhibits the reaction [U 0126 results in increased negative regulation of cell population proliferation], in Trophoblasts, Cell Line, Transformed (PMID 30597193)
- enzacamene results in increased negative regulation of cell population proliferation, in Trophoblasts, Cell Line, Transformed (PMID 30597193)
- U 0126 promotes the reaction [enzacamene results in increased negative regulation of cell population proliferation], in Trophoblasts, Cell Line, Transformed (PMID 30597193)
- Acetylcysteine inhibits the reaction [enzacamene results in increased positive regulation of apoptotic process], in Trophoblasts, Cell Line, Transformed (PMID 30597193)
- enzacamene results in increased positive regulation of apoptotic process, in Trophoblasts, Cell Line, Transformed (PMID 30597193)
- enzacamene results in increased positive regulation of intracellular estrogen receptor signaling pathway, in Mammary Glands, Human, Cell Line (PMID 25449125)
- enzacamene results in decreased positive regulation of mitochondrial membrane potential, in Trophoblasts, Cell Line, Transformed (PMID 30597193)
- enzacamene results in increased positive regulation of reactive oxygen species biosynthetic process, in Trophoblasts, Cell Line, Transformed (PMID 30597193)
- enzacamene results in increased regulation of cell cycle, in Trophoblasts, Cell Line, Transformed (PMID 30597193)
